3-dehydroquinate synthase (aroB, UniProt P07639)

Organism: Escherichia coli K-12
EC: 4.2.3.4

Reactions catalysed:
3-deoxy-D-arabino-heptulosonate-7-phosphate => Phosphate + 3-Dehydroquinate

Function:
Involved in 3-dehydroquinate synthase activity. 3-deoxy-D-arabino-hept-2-ulosonate 7-phosphate = 3-dehydroquinate + phosphate.